Cryptosporidiosis Modulates the Gut Microbiome and Metabolism in a Murine Infection Model
Cryptosporidiosis Modulates the Gut Microbiome and Metabolism in a Murine Infection Model. Avinash V. Karpe, et al. Metabolites. 2021 Jun;11(6):380. PMC8230837, F7

Most prominent metabolic activities in the mouse gut upon Cryptosporidium infection. The pie charts indicate the relative impact of pathways in the duodenum (D), jejunum (J), ileum (I), caecum (C), colon (Co), and faeces (F). The bar graphs show perturbed metabolites in uninfected () and Cryptosporidium () infected mice. Note: Please refer to for a more descriptive pathway chart.
